A pathway in Mycobacterium tuberculosis.

How the pathway is wired (the order is not curated; it follows the arrows of the diagram):
1. ec:1.4.1.12 catalyses 2-Amino-4-oxopentanoic acid
2. ec:1.4.1.12 catalyses (2R,4S)-2,4-Diaminopentanoate
3. L-Arginine leads to [Arginine and Proline Metabolism] (dashed line)
4. L-Arginine <-> D-Arginine (catalysed by ec:5.1.1.9; rn:R00567)
5. D-Arginine leads to D-Ornithine (catalysed by ec:3.5.3.10; rn:R02458)
6. D-Arginine <-> 5-Guanidino-2-oxopentanoate (catalysed by 2.6.1.21; rn:R02924)
7. D-Arginine <=> 5-Guanidino-2-oxopentanoate (catalysed by aao)
8. D-Ornithine <-> (2R,4S)-2,4-Diaminopentanoate (catalysed by ec:5.4.3.5; rn:R02461)
9. D-Ornithine <-> L-Ornithine (catalysed by ec:5.1.1.10, ec:5.1.1.9, ec:5.1.1.12; rn:R00672)
10. D-Ornithine leads to 5-Amino-2-oxopentanoic acid (catalysed by aao; rn:R02457)
11. D-Ornithine <-> 5-Amino-2-oxopentanoic acid (catalysed by 2.6.1.21; rn:R02459)
12. L-Ornithine leads to [Arginine and Proline Metabolism] (dashed line)
13. 5-Amino-2-oxopentanoic acid is converted to 1-Pyrroline-2-carboxylate
14. 5-Guanidino-2-oxopentanoate is converted to 5-Amino-2-oxopentanoic acid

Also drawn, without a connecting line: Bacitracin

Members (1): aao

Compounds: 5-Amino-2-oxopentanoic acid (KEGG Compound C01110), 1-Pyrroline-2-carboxylate (KEGG Compound C03564), (2R,4S)-2,4-Diaminopentanoate (KEGG Compound C03943), L-Arginine (KEGG Compound C00062), L-Ornithine (KEGG Compound C00077), 5-Guanidino-2-oxopentanoate (KEGG Compound C03771), 2-Amino-4-oxopentanoic acid (KEGG Compound C03341), Bacitracin (KEGG Compound C01667), D-Ornithine (KEGG Compound C00515), D-Arginine (KEGG Compound C00792)

This is the pathway: D-arginine and D-ornithine metabolism
Organism: Mycobacterium tuberculosis. WikiPathways WP1642.
Classified as: D-arginine and D-ornithine metabolic pathway

Description of the D-arginine and D-ornithine metabolism in Mycobacterium tuberculosis.

Linked pathways: Arginine and Proline Metabolism
Notes on components:
- aao: Original kegg element: gene;10;mtu:Rv1905c
- aao: Original kegg element: gene;4;mtu:Rv1905c